SALRNA2 (Homo sapiens): relations recorded in Comparative Toxicogenomics Database

SALRNA2 is affected by aristolochic acid A [PMID 33212167].